Type: inorganic

Targets:
HCN1 [HCN1] (channel blocker, antagonist, non-selective; pIC50 3.7; human; PMID 16043489)
HCN2 [HCN2] (channel blocker, antagonist, non-selective; pIC50 3.7; human; PMID 16043489)
HCN3 [HCN3] (channel blocker, antagonist, non-selective; pIC50 3.8; human; PMID 16043489)
HCN4 [HCN4] (channel blocker, antagonist, non-selective; pIC50 3.8; human; PMID 16043489)
Kir1.1 [Kcnj1] (channel blocker, antagonist; pIC50 2.9; rat; PMID 8997197)
Kir2.1 [Kcnj2] (channel blocker, antagonist; pKd 1.3-4.0; mouse; PMID 8799888)
Kir2.2 [Kcnj12] (gating inhibitor, antagonist; mouse; PMID 8083233)
Kir2.3 [Kcnj4] (channel blocker, antagonist; pIC50 5.0; mouse; PMID 8013643, 7926018)
Kir2.3 [KCNJ4] (channel blocker, antagonist; pKi 1.3-4.5; human; PMID 8051145)
Kir2.4 [KCNJ14] (channel blocker, antagonist; pKd 3.0-4.1; human; PMID 10942728)
Kir2.4 [Kcnj14] (channel blocker, antagonist; pKi 2.1; rat; PMID 9592090)
Kir3.4 [Kcnj5] (channel blocker, antagonist; pEC50 4.0; rat; PMID 7877685)
Kir4.1 [Kcnj10] (channel blocker, antagonist; rat; PMID 7608203)
Kir4.2 [Kcnj15] (channel blocker, antagonist; mouse; Kir4.2 expressed in Xenopus oocytes; PMID 9882736)
Kir5.1 [Kcnj16] (channel blocker, antagonist; rat; PMID 7874445)
Kir7.1 [KCNJ13] (channel blocker, antagonist; pKi 1.6; human; PMID 9620703, 9786970, 9738472)
Kv12.2 [KCNH3] (channel blocker, pore blocker; pKd 1.2; human; PMID 12193184)

Ligand: Cs+